Reaction: (R)-glycerate (MNXM1136254) + a reduced two electron carrier (MNXM36) = D-glyceraldehyde (MNXM435) + Acceptor (MNXM8975) + H2O (WATER)
Not balanced or not checked.
Compounds:
- (R)-glycerate (MNXM1136254; chebi:16659), C3H5O4, charge -1, SMILES O=C([O-])[C@H](O)CO
- a reduced two electron carrier (MNXM36; metacycM:Donor-H2), H4*, charge 0, SMILES [H][*]([H])([H])[H]
- D-glyceraldehyde (MNXM435; chebi:17378), C3H6O3, charge 0, SMILES O=C[C@H](O)CO
- Acceptor (MNXM8975; keggC:C00028)
- H2O (WATER; mnx:WATER), H2O, charge 0, SMILES [H]O[H]

The same reaction in each source database:
- MetaCyc: D-glyceraldehyde + an oxidized electron carrier + H2O => D-glycerate + a reduced two electron carrier + H+
- ModelSEED: H2O + D-Glyceraldehyde + Acceptor = H+ + Glycerate + Donor-H2

Names: glyceraldehyde dehydrogenase (FAD-containing)
EC numbers: 1.2.99.8 (glyceraldehyde dehydrogenase (FAD-containing))
Source identifiers: MetaCyc GLYCERALDEHYDE-DEHYDRO-RXN, ModelSEED rxn41376
MetaNetX MNXR115936
